CDK3
Mus musculus, iPTMnet

Note: the organism is that of the substrates

Substrates (phosphorylation sites) (2):
- Atf1 (activating transcription factor 1): S63 (UniProt); PMID 18690222
- Cables1 (CDK5 and Abl enzyme substrate 1): S274 (UniProt); PMID 11733001
